DDA1: innate immunity interactions
Curated in InnateDB. Organism: Homo sapiens.

DDA1 interacts with CUL4A (physical association). affinity chromatography technology, PMID 16964240; affinity chromatography technology, PMID 21145461; affinity chromatography technology, PMID 19295130; affinity chromatography technology, PMID 17452440; anti tag coimmunoprecipitation, epithelial cell, embryonic kidney cell line, PMID 21145461